L-proline biosynthesis in Paracoccus denitrificans (strain Pd 1222)

Class: Amino-acid biosynthesis

Sub-pathway: L-glutamate 5-semialdehyde from L-glutamate
Step 1 of 2: Glutamate 5-kinase, gene proB (Pden_4055), UniProt A1B9C7, EC 2.7.2.11
  L-glutamate + ATP = L-glutamyl 5-phosphate + ADP [RHEA:14877]
  Location: Cytoplasm
  Evidence for the pathway: by sequence model
Step 2 of 2: Gamma-glutamyl phosphate reductase, gene proA (Pden_4503), UniProt A1BAM3, EC 1.2.1.41
  L-glutamate 5-semialdehyde + phosphate + NADP(+) = L-glutamyl 5-phosphate + NADPH + H(+) [RHEA:19541]
  Location: Cytoplasm
  Function: Catalyzes the NADPH-dependent reduction of L-glutamate 5-phosphate into L-glutamate 5-semialdehyde and phosphate. The product spontaneously undergoes cyclization to form 1-pyrroline-5-carboxylate.
  Evidence for the pathway: by sequence model
